# ADD1
Organism: Homo sapiens
Identifier: P35611
Protein name: Alpha-adducin

Regulation collected from pathway and interaction resources:
PRKCA (Protein kinase C alpha type) inhibits (majority of sources) or activates ADD1 [BEL-Large-Corpus, CA1, Cui2007, HPRD, Kinexus, PhosphoNetworks, PhosphoSite, SIGNOR, Wang, iPTMnet, phosphoELM; PMID 8810272, 9679146, 15611095, 16116087, 17081983, 15212693]
PRKCZ (Protein kinase C zeta type) activates ADD1 [BEL-Large-Corpus, HPRD, PhosphoNetworks, PhosphoSite, SIGNOR, iPTMnet, phosphoELM; PMID 15611095, 16116087, 17081983, 8810272, 9679146, 15212693]
PRKACA (cAMP-dependent protein kinase catalytic subunit alpha) inhibits ADD1 [CA1, Cui2007, HPRD, HPRD-phos, Kinexus, PhosphoPoint, PhosphoSite, SIGNOR, Wang, iPTMnet, phosphoELM; PMID 8810272, 18669648, 17081983, 9679146]
CALM1 (Calmodulin-1) activates ADD1 [CA1, Cui2007, HPRD, SPIKE, Wang; PMID 9679146, 8663089, 16189514]
CDK1 (Cyclin-dependent kinase 1) acts on ADD1 [HPRD, NetworKIN, PhosphoSite, REACH, RLIMS-P, Sparser, iPTMnet, phosphoELM; PMID 17570479, 24379415, 28476036]
PRKCD (Protein kinase C delta type) acts on ADD1 [HPRD, HPRD-phos, PhosphoPoint, PhosphoSite, iPTMnet; PMID 8810272, 9679146]
ROCK1 (Rho-associated protein kinase 1) activates ADD1 [HPRD, HPRD-phos, PhosphoPoint, PhosphoSite, SIGNOR, iPTMnet, phosphoELM; PMID 10209029, 24668294]
CALM2 (Calmodulin-2) activates ADD1 [CA1, Cui2007, Wang; PMID 9679146]
CALM3 (Calmodulin-3) activates ADD1 [CA1, Cui2007, Wang; PMID 9679146]
CDK2 (Cyclin-dependent kinase 2) acts on ADD1 [HPRD, NetworKIN, PhosphoSite, iPTMnet; PMID 17570479]
CDK5 (Cyclin-dependent kinase 5) activates ADD1 [PhosphoSite, SIGNOR; PMID 31548578]
ROCK2 (Rho-associated protein kinase 2) acts on ADD1 [HPRD, PhosphoPoint, PhosphoSite, dbPTM, iPTMnet, phosphoELM; PMID 10209029]
Signalling regulators without a cited paper, each acts on ADD1: CDC42BPB [iPTMnet]; CHEK1 [HPRD, PhosphoSite, iPTMnet, phosphoELM]; MAPK1 [PhosphoSite]; PRKX, PRKY [HPRD, PhosphoSite, phosphoELM]
Signalling regulators without a cited paper, each activates ADD1: GRK1 [Wang]
AR (Androgen receptor) regulates transcription of ADD1 [HTRIdb; PMID 20610535]
Phosphorylation at Ser5 by PRKCA [BEL-Large-Corpus, KEA, phosphoELM; PMID 15611095, 16116087, 8810272, 9679146, 15212693]; PRKCZ [BEL-Large-Corpus, KEA, phosphoELM; PMID 15611095, 16116087, 8810272, 9679146, 15212693]
Phosphorylation at Ser12 by CDK1 [HPRD, KEA, PhosphoSite, REACH, RLIMS-P, Sparser, phosphoELM; PMID 17570479, 24379415, 28476036]
Phosphorylation at Ser59 by PRKACA [PhosphoSite, phosphoELM]; PRKX [PhosphoSite, phosphoELM]; PRKY [PhosphoSite, phosphoELM]
Phosphorylation at Ser355 by CDK1 [HPRD, PhosphoSite, REACH, Sparser, phosphoELM; PMID 24379415]; MAPK1 [PhosphoSite]
Phosphorylation at Ser358 by MAPK1 [PhosphoSite]
Phosphorylation at Ser408 by PRKACA [HPRD, KEA, PhosphoSite, SIGNOR, phosphoELM; PMID 8810272]; PRKX [HPRD, PhosphoSite, phosphoELM]; PRKY [HPRD, PhosphoSite, phosphoELM]
Phosphorylation at Ser436 by PRKACA [HPRD, KEA, PhosphoSite, SIGNOR, phosphoELM; PMID 18669648, 8810272, 17081983]; PRKX [HPRD, PhosphoSite, phosphoELM]; PRKY [HPRD, PhosphoSite, phosphoELM]
Phosphorylation at Thr445 by ROCK1 [HPRD, KEA, PhosphoSite, SIGNOR, phosphoELM; PMID 10209029]; ROCK2 [HPRD, KEA, PhosphoSite, dbPTM, phosphoELM; PMID 10209029]
Phosphorylation at Thr480 by ROCK1 [HPRD, KEA, PhosphoSite, SIGNOR; PMID 10209029]; ROCK2 [KEA, dbPTM; PMID 10209029]
Phosphorylation at Ser481 by PRKACA [KEA, PhosphoSite, SIGNOR; PMID 8810272]
Phosphorylation at Thr511 by ROCK1 [HPRD, KEA, phosphoELM; PMID 10209029]; ROCK2 [HPRD, phosphoELM]
Phosphorylation at Ser512 by PRKACA [PhosphoSite, phosphoELM]; PRKX [PhosphoSite, phosphoELM]; PRKY [PhosphoSite, phosphoELM]
Phosphorylation at Ser644 by CDK2 [HPRD, PhosphoSite]
Phosphorylation at Thr645 by CDK2 [HPRD, PhosphoSite]
Phosphorylation at Ser669 by MAPK1 [PhosphoSite]
Phosphorylation at Ser695 by PRKCD [HPRD, KEA; PMID 8810272, 9679146]
Phosphorylation at Ser707 by MAPK1 [PhosphoSite]
Phosphorylation at Ser716 by PRKCA [KEA, PhosphoSite, phosphoELM; PMID 17081983, 8810272, 9679146]
Phosphorylation at Thr724 by CDK5 [PhosphoSite, SIGNOR; PMID 31548578]
Phosphorylation at Ser726 by PRKCZ [BEL-Large-Corpus, KEA, PhosphoSite, SIGNOR; PMID 16116087, 17081983, 8810272, 9679146, 15212693]; PRKCA [KEA, PhosphoSite, SIGNOR, phosphoELM; PMID 16116087, 17081983, 8810272, 9679146]; PRKCD [HPRD, KEA, PhosphoSite; PMID 8810272, 9679146]; PRKACA [KEA, PhosphoSite; PMID 9679146]; CHEK1 [PhosphoSite]
Phosphorylation at Ser747 by PRKCA [HPRD, KEA, PhosphoSite, phosphoELM; PMID 17081983, 8810272, 9679146]
Phosphorylation at Ser757 by PRKCA [HPRD, KEA, PhosphoNetworks, PhosphoSite, phosphoELM; PMID 16116087, 17081983, 8810272, 9679146]; PRKCZ [HPRD, KEA, PhosphoNetworks, PhosphoSite, phosphoELM; PMID 16116087, 17081983, 8810272, 9679146]; CHEK1 [HPRD, PhosphoSite, phosphoELM]
Binding partners, no direction known: HSPH1 [HPRD, SPIKE; PMID 14733918, 16189514]; ID2 [Cui2007, HPRD, SPIKE, Wang; PMID 10585876, 16189514]; ID3 [Cui2007, HPRD, Wang; PMID 10585876]; RFX1 [HPRD, Lit-BM-17, SPIKE; PMID 16289097]; SPTB [BioGRID, HPRD; PMID 8663089, 9679146]

Intercellular roles and location: intracellular, plasma membrane
NetPath pathways: Thymic stromal lymphopoietin (TSLP)